EC 3.2.1.42: GDP-glucosidase (BRENDA)
Reaction: GDP-glucose + H2O = D-glucose + GDP
Class: Hydrolases > Glycosylases > Glycosidases, i.e. enzymes that hydrolyse O- and S-glycosyl compounds
Synonyms: glucosidase, guanosine diphospho-, guanosine diphosphoglucosidase, guanosine diphosphate D-glucose glucohydrolase

Protein in Saccharomyces cerevisiae: studied in [Sonnino 1966]
Natural substrates and products in Saccharomyces cerevisiae: GDP-glucose + H2O -> GDP + D-glucose (control of intracellular concentration) [Sonnino 1966]
Substrates and products in Saccharomyces cerevisiae: GDP-glucose + H2O -> GDP + D-glucose (strictly specific for) [Sonnino 1966]
Metals and ions in Saccharomyces cerevisiae: Mg2+ (relieves inhibition by guanosine diphosphate, some activation) [Sonnino 1966]; Mn2+ (relieves inhibition by guanosine diphosphate, some activation) [Sonnino 1966]
Inhibitors (-) in Saccharomyces cerevisiae: GDP (competitive) [Sonnino 1966]
KM in Saccharomyces cerevisiae: 0.23 mM for GDPglucose [Sonnino 1966]
Specific activity in Saccharomyces cerevisiae: 0.208 µmol/min/mg [Sonnino 1966]
Localisation in Saccharomyces cerevisiae: cytoplasm [Sonnino 1966]
Source tissue in Saccharomyces cerevisiae: starch-free commercial baker's yeast [Sonnino 1966]
pH optimum in Saccharomyces cerevisiae: 5-7 [Sonnino 1966]
pH range in Saccharomyces cerevisiae: 5-9 [Sonnino 1966]
Temperature optimum in Saccharomyces cerevisiae: 30 °C (assay at) [Sonnino 1966]
Storage in Saccharomyces cerevisiae: -20°C, 50% loss of activity after 6 months [Sonnino 1966]

References:
[Sonnino 1966] Sonnino, S.; Carminatti, H.; Cabib, E. Guanosine diphosphate D-glucose glucohydrolase (1966), Arch. Biochem. Biophys., 116, 26-33.